Therapeutic Potential of Naturally Occurring Small Molecules to Target the Wnt/Beta-Catenin Signaling Pathway in Colorectal Cancer
Therapeutic Potential of Naturally Occurring Small Molecules to Target the Wnt/β-Catenin Signaling Pathway in Colorectal Cancer. Luiz F. S. Oliveira, et al. Cancers (Basel). 2022 Jan;14(2):403. PMC8774030, F1

Schematic representation of the regulatory model of the Wnt/β-catenin signaling pathway. (A) in the absence of Wnt; (B) after binding of Wnt ligand. WIF, Wnt Inhibitor Factor; sFRP, Secreted Frizzled-related Protein; DKK, Dickkopf; LRP, LDL Receptor-related Protein; APC, Adenomatous Polyposis Coli; CK1, Casein Kinase 1; GSK3, Glycogen Synthase Kinase-3; Dvl, Disheveled; Tnks, Tankyrases; β-TrCP, Beta-Transducin repeat-Containing Protein; β-cat, β-catenin; TCF, T-Cell Factor; LEF, Lymphoid Enhancer-binding Factor; HDAC, Histone Deacetylase; TLE, Transducin-Like Enhancer Proteins; PAR, Poly-(ADP-ribose); RSPO, R-spondin; ZNRF3, E3 ubiquitin-protein ligases; RNF43, Ring Finger Protein 43; LGR4/5/6, Leucine-rich repeat-containing G-protein coupled Receptors 4/5/6; P, phosphorylation; Ub, ubiquitination.

Candidate Homo sapiens genes, from OCR of the figure and alias matching: NOTUM, NOG, APC, LGR4, LGR5, LGR6, TNKS, LRP6, LRP5
Candidate Mus musculus genes, from OCR of the figure and alias matching: Notum, Nog, Apc, Lgr4, Lgr5, Lgr6, Tnks, Lrp6, Lrp5
